Dichlobenil degradation pathway (EAWAG Biocatalysis/Biodegradation Database)

2,6-Dichlorobenzonitrile Pathway Map
This pathway was started by Kaci Howard, University of Minnesota, Bioc/MicE 5309 and completed by Michael Turnbull, University of Minnesota.
2,6-Dichlorobenzonitrile (dichlobenil) is an herbicide used primarily in non-agricultural areas. It is commercially available under names such as Prefix, Barrier, Casoron, Dyclomec and Norosac. Although dichlobenil does not readily leach to groundwater, it is quickly metabolized to 2,6-dichlorobenzamide (BAM). Due to high water solubility and low sorption affinity in soil (Albrechtsen et al., 2001), the very persistant BAM has been detected in groundwater samples at levels which exceed current regulations (Porazzi et al., 2005).
The first step in the microbial degradation of dichlobenil in previously exposed soils involves hydrolysis of the nitrile group to the benzamide. Further hydrolysis of the amide to a carboxylate is found to be much slower. Reductive dechlorination occurs both prior to, and after amide hydrolysis resulting in ortho-chlorobenzoate (Holtze et al., 2007). This last compound has several known biodegradation pathways.
Organisms known to start this pathway: Aminobacter sp. O-1.

Reactions in order from the starting compound:
1. nitrile hydratase (EC 4.2.1.84): 2,6-Dichlorobenzonitrile + H2O => 2,6-Dichlorobenzamide; reference: Holtze MS, Sorensen SR, Sorensen J, Aamand J. Environ Pollut (2008) 154(2): 155-68.
2. amidase (EC 3.5.1.4): 2,6-Dichlorobenzamide + OH- => 2,6-Dichlorobenzoate + NH3; rule bt0027: primary Amide to Carboxylate; reference: Holtze MS, Sorensen SR, Sorensen J, Aamand J. Environ Pollut (2008) 154(2): 155-68.
3. 2,6-dichlorobenzamide reductive dehalogenase (EC 1.97.1.-): 2,6-Dichlorobenzamide + H+ + 2e- => 2-Chlorobenzamide + Cl-; rule bt0029: organoHalide to RH; reference: Holtze MS, Hansen HC, Juhler RK, Sorensen J, Aamand J. Environ Pollut (2007) 148(1): 343-51.
4. 2,6-dichlorobenzoate reductive dehalogenase (EC 1.97.1.-): 2,6-Dichlorobenzoate + H+ + 2e- => 2-Chlorobenzoate + Cl-; rule bt0029: organoHalide to RH; reference: Holtze MS, Sorensen SR, Sorensen J, Aamand J. Environ Pollut (2008) 154(2): 155-68.
5. amidase (EC 3.5.1.4): 2-Chlorobenzamide + H2O => 2-Chlorobenzoate + NH4+; rule bt0027: primary Amide to Carboxylate; reference: Holtze MS, Hansen HC, Juhler RK, Sorensen J, Aamand J. Environ Pollut (2007) 148(1): 343-51.
6. 2-chlorobenzoate reductive dehalogenase (EC 1.97.1.-): 2-Chlorobenzoate + H+ + 2e- => Benzoate + Cl-; rule bt0029: organoHalide to RH; reference: Holtze MS, Sorensen SR, Sorensen J, Aamand J. Environ Pollut (2008) 154(2): 155-68.

Text map:
                                  2,6-Dichlorobenzonitrile
                                     Aminobacter sp. O-1
                                              |
                                              |
                                              | nitrile hydratase
                                              |
                                              v
                                    2,6-Dichlorobenzamide
                                         /         \
                                        /           \
                               amidase /             \  2,6-dichlorobenzamide
                                      /               \ reductive dehalogenase
                                     /                 \
                                    v                   v
                        2,6-Dichlorobenzoate      2-Chlorobenzamide
                                    \                   /
                                     \                 /
                 2,6-dichlorobenzoate \               / amidase
               reductive dehalogenase  \             /
                                        \           /
                                         v         v               to the
                                      2-Chlorobenzoate -----> Benzoate Pathway
                                              |
                                              |
                                              | 2-chlorobenzoate
                                              | reductive dehalogenase
                                              |
                                              v
                                          Benzoate
                                              |
                                              |
                                              v
                                           to the
                                      Benzoate Pathway